Pathway figure: Predicted activation of EGF and PDGF signaling after APAP300 compared to PHX at 24 hr
Paper: Comparison of Liver Regeneration after Partial Hepatectomy and Acetaminophen-induced Acute Liver Failure: A Global Picture Based on Transcriptome Analysis. Bharat Bhushan, et al. Food Chem Toxicol. ;139:111186-111186. PMC7687355, F8
Possible Homo sapiens genes, matched automatically to the figure's text: MYC, EGR3, ZFP36, CCND1, CCNB1, ST3GAL4, RRM2, EGF, THBD, RHOB, SERPINE1, ZFP36L2, EGR2, TGIF1, FOSL1, ETS2, ATF3, SOX4

Caption: Ingenuity Pathway Analysis (IPA) of microarray data showing predicted activation of (A) EGF signaling and (B) PDGF signaling at 24 hr in APAP 300 group vs PHX, based on downstream gene expression profile. Positive z-score (absolute z-score > 2 considered as significant) represents predicted activation of upstream regulator based on expression profile of downstream genes. p-values signifies extent of overlap between set of downstream target genes of a upstream regulator in dataset compared to all known downstream target genes of that upstream regulator in the reference genome. (red shapes: upregulated genes; green shapes: downregulated genes with intensity of color reflecting extent of upregulation or downregulation; orange center shape: predicted activation)
